Nicotinate and nicotinamide metabolism in Acinetobacter baumannii AYE
Subsystem of Curated model of A. baumannii AYE (BioModels MODEL2406250007), a genome-scale metabolic model of Acinetobacter baumannii AYE. It holds 18 reactions and 16 genes.

1. L-aspartate oxidase, EC 1.5.99.-
   L-Aspartate + Fumarate -> H+ + Iminoaspartate + Succinate  (cytosol)
   Genes: ABAYE_RS05185
   Rhea 30043, 30045; MetaNetX MNXR96093

2. Quinolinate synthase, EC 2.5.1.72
   Dihydroxyacetone phosphate + Iminoaspartate -> 2 H2O + Phosphate + Quinolinate  (cytosol)
   Genes: ABAYE_RS15465
   Rhea 25889, 25891; KEGG R04292; MetaNetX MNXR103400

3. Nicotinate-nucleotide diphosphorylase (carboxylating), EC 2.4.2.19
   2 H+ + 5-Phospho-alpha-D-ribose 1-diphosphate + Quinolinate -> CO2 + Nicotinate D-ribonucleotide + Diphosphate  (cytosol)
   Genes: ABAYE_RS18965
   Rhea 12735, 12733; KEGG R03348; MetaNetX MNXR101980

4. NAPRTase (rev), EC 2.4.2.11
   Nicotinate D-ribonucleotide + Diphosphate -> H+ + Nicotinate + 5-Phospho-alpha-D-ribose 1-diphosphate  (cytosol)
   Genes: ABAYE_RS01050
   Rhea 13394, 13393; MetaNetX MNXR101910

5. Nicotinate-nucleotide adenylyltransferase, EC 2.7.7.18, 2.7.7.1
   ATP + H+ + Nicotinate D-ribonucleotide -> Deamino-NAD+ + Diphosphate  (cytosol)
   Genes: ABAYE_RS05090 or ABAYE_RS05090
   Rhea 22863, 22861; KEGG R03005; MetaNetX MNXR101978

6. Nicotinate-mononucleotide adenylyltransferase, EC 6.3.5.1
   ATP + Deamino-NAD+ + L-Glutamine + H2O -> AMP + L-Glutamate + H+ + NAD+ + Diphosphate  (cytosol)
   Genes: ABAYE_RS14710
   Rhea 24385, 24384; KEGG R00257; MetaNetX MNXR97678

7. Deamino-NAD+ nucleotidohydrolase, EC 3.6.1.22, 3.6.1.9
   Deamino-NAD+ + H2O <-> AMP + 2 H+ + Nicotinate D-ribonucleotide  (cytosol)
   Genes: ABAYE_RS13345
   KEGG R03004; MetaNetX MNXR97624

8. 5'-nucleotidase, EC 3.1.3.5, 3.1.3.-
   H2O + Nicotinate D-ribonucleotide -> Nicotinate D-ribonucleoside + Phosphate  (cytosol)
   Genes: ABAYE_RS05690 or ABAYE_RS09695
   Rhea 30937, 30938; KEGG R03346; MetaNetX MNXR102027

9. L-aspartate oxidase, EC 1.4.1.21
   L-Aspartate + NAD+ <-> 2 H+ + Iminoaspartate + NADH  (cytosol)
   Genes: ABAYE_RS14155
   Rhea 42440, 42442; KEGG R07410; MetaNetX MNXR96089

10. L-aspartate oxidase, EC 1.4.1.21
   L-Aspartate + NADP+ <-> 2 H+ + Iminoaspartate + NADPH  (cytosol)
   Genes: ABAYE_RS14155
   Rhea 42444, 42446; KEGG R07407; MetaNetX MNXR96090

11. L-aspartate oxidase, EC 1.4.3.16
   L-Aspartate + O2 -> Hydrogen peroxide + H+ + Iminoaspartate  (cytosol)
   Genes: ABAYE_RS05185
   Rhea 25879, 25878; KEGG R00481; MetaNetX MNXR96094

12. Nicotinamidase, EC 3.5.1.19
   H2O + Nicotinamide -> Nicotinate + Ammonium  (cytosol)
   Genes: ABAYE_RS00855
   Rhea 14545, 14547; KEGG R01268; MetaNetX MNXR101977

13. NAD kinase, EC 2.7.1.23
   ATP + NAD+ -> ADP + H+ + NADP+  (cytosol)
   Genes: ABAYE_RS06435
   Rhea 18631, 18632; KEGG R00104; MetaNetX MNXR101882

14. NAD(P) transhydrogenase, EC 1.6.1.1
   2 H+ [extracellular space] + NADH [cytosol] + NADP+ [cytosol] -> 2 H+ [cytosol] + NAD+ [cytosol] + NADPH [cytosol]
   Genes: ABAYE_RS06180
   MetaNetX MNXR104805

15. NAD diphosphatase, EC 3.6.1.22, 3.6.1.9
   H2O + NAD+ -> AMP + 2 H+ + NMN C11H14N2O8P  (cytosol)
   Genes: ABAYE_RS13345
   Rhea 11802, 11800; KEGG R00103; MetaNetX MNXR101861

16. Nicotinamide ribonucleotide phosphohydrolase, EC 3.1.3.5, 3.1.3.-
   H2O + NMN C11H14N2O8P -> Phosphate + N Ribosylnicotinamide C11H15N2O5  (cytosol)
   Genes: ABAYE_RS05690 or ABAYE_RS09695
   Rhea 30816, 30818; KEGG R02323; MetaNetX MNXR101970

17. Nicotinamide-nucleotide adenylyltransferase, EC 2.7.7.18, 2.7.7.1
   ATP + H+ + NMN C11H14N2O8P -> NAD+ + Diphosphate  (cytosol)
   Genes: ABAYE_RS05090 or ABAYE_RS05090
   Rhea 21361, 21362; KEGG R00137; MetaNetX MNXR95841

18. NADTRHD2
   NADH + NADP+ -> H+ + NAD+ + NADPH  (cytosol)
   Genes: ABAYE_RS15915 and ABAYE_RS15920 and ABAYE_RS15925 Closed in the default model.